# ATP:D-fructosyl-L-lysine 6-phosphotransferase
KEGG reaction R08124

[Equation]
Fructoselysine + ATP <=> Fructoselysine 6-phosphate + ADP

[Compounds]
- ATP (C00002, C10H16N5O13P3)
- ADP (C00008, C10H15N5O10P2)
- Fructoselysine (C16488, C12H24N2O7)
- Fructoselysine 6-phosphate (C16489, C12H25N2O10P)

[Substrate-product pairs]
- ATP / ADP (RC00002)
- Fructoselysine / Fructoselysine 6-phosphate (RC00017)

[Enzymes]
- fructoselysine 6-kinase (EC 2.7.1.218)

[Orthologs]
- fructoselysine 6-kinase (frlD, K10710): E. coli frlD

[Cross-references]
- RHEA: 28381
